Organism: Homo sapiens

Complexes listed under this subunit:
- [this subunit] x2 [PDB; PDB:6q42]

Subunit: PLA2G1B